Curated chemical-gene interactions, Comparative Toxicogenomics Database
Organism: organism not stated

Effects on cell and tissue processes:
- the compound affects negative regulation of inflammatory response (PMID 3191985)

Compound: Aminopyrine (MeSH D000632)
